Pathway: galactose metabolism
Organism: Drosophila melanogaster (Fruit fly)

Class: Carbohydrate metabolism

Member: UDP-glucose 4-epimerase, gene Gale, UniProt Q9W0P5, EC 5.1.3.2, 5.1.3.7
  UDP-alpha-D-glucose = UDP-alpha-D-galactose [RHEA:22168] PMID:20519568, PMID:22654673
  UDP-N-acetyl-alpha-D-glucosamine = UDP-N-acetyl-alpha-D-galactosamine [RHEA:20517] PMID:22654673
  Cofactors: NAD(+)
  Function: Catalyzes two distinct but analogous reactions: the reversible epimerization of UDP-glucose to UDP-galactose and the reversible epimerization of UDP-N-acetylglucosamine to UDP-N-acetylgalactosamine (PubMed:20519568, PubMed:22654673). The reaction with UDP-Gal plays a critical role in the Leloir pathway of galactose catabolism in which galactose is converted to the glycolytic intermediate glucose 6-phosphate. It contributes to the catabolism of dietary galactose and enables the endogenous biosynthesis of both UDP-Gal and UDP-GalNAc when exogenous sources are limited (PubMed:22654673). Both UDP-sugar interconversions are important in the synthesis of glycoproteins and glycolipids.
Member: Probable galactose-1-phosphate uridylyltransferase, gene Galt, UniProt Q9VMA2, EC 2.7.7.12
  alpha-D-galactose 1-phosphate + UDP-alpha-D-glucose = alpha-D-glucose 1-phosphate + UDP-alpha-D-galactose [RHEA:13989]
  Cofactors: Zn(2+)
